Nano-Based Drug Delivery Systems for Periodontal Tissue Regeneration
Nano-Based Drug Delivery Systems for Periodontal Tissue Regeneration. Huanhuan Chen, et al. Pharmaceutics. 2022 Oct;14(10):2250. PMC9612159, F2

A proposed working model of RGS proteins in the regulation of the calcium oscillation-NFATc1 signal pathway for osteoclast differentiation. Reprinted/adapted with permission from Ref. []. 2014, Intini, G.

Text mining of the figure suggests these Homo sapiens genes: NFATC1, OSCAR, RGS12, SIRPB1, RGS10, 100187907
Text mining of the figure suggests these Mus musculus genes: Nfatc1, Oscar, Rgs12, Rgs10
